Regulon: AgrA regulon
Species: Staphylococcus aureus subsp. aureus N315
Database: RegPrecise 3
Biological process: Virulence; Quorum sensing
Regulator family: LytTR
Regulator locus tag: SA1844
Regulog: AgrA - Staphylococcaceae
Regulator type: Transcription factor
Regulation mode: activator
Size: 5 genes in 2 operons
Method: comparative genomics reconstruction; positions are relative to the first gene's start codon

Regulated operons:
- agrB-agrD-agrC-agrA. Site: ACAGTTAAG-(12)-ACAGTTAGG at -91 (score 9). Genes: agrB (SA1842): quorum sensig autoregualated system, secretory protein for the AgrD export and processing; agrD (SAS066): quorum sensig autoregualated system, signaling peptide; agrC (SA1843): quorum sensig autoregualated system, two-component system sensor kinase; agrA (SA1844): quorum sensig autoregualated system, response regulator.
- hld. Site: ACAGTTAAG-(12)-CTAGTTAAG at -103 (score 8.3). Genes: hld (SAS065): delta-hemolysin.
